Receptor: MELTF
Organism: Homo sapiens
Protein name: Melanotransferrin

Ligands in cell-cell communication lists:
PLG (Plasminogen): listed by ConnectomeDB2025; PMID 15936756